Reaction: L-histidine (MNXM1107769) + L-asparagine (MNXM1107821) + glycine (MNXM29) = Glycyl-Histidyl-Asparagine (MNXM744723) + 2 H2O (WATER)
Mass and charge balanced.

The same reaction in each source database:
- BiGG: L-Asparagine + Glycine + L-Histidine = 2 H2O H2O + Glycyl-Histidyl-Asparagine
- VMH: 2 Water + Glycyl-Histidyl-Asparagine => L-asparagine + Glycine + L-histidine

Names: Metabolism (Formation/Degradation) of GlyHisAsn

Source identifiers: BiGG GLYHISASNr, VMH GLYHISASNr
MetaNetX MNXR157868
